Reaction: UDPglucuronate + Estradiol-17beta <-> UDP + Estradiol-17beta 3-glucuronide (SABIO-RK)
Pathways: Steroid hormone biosynthesis
KEGG Reaction: R03091
MetaNetX Reaction: MNXR146703

Homo sapiens: glucuronosyltransferase (EC 2.4.1.17).
  - UDPglucuronate + Estradiol-17beta => Estradiol-17beta 3-glucuronide + UDP; rate law Competitive inhibition; recombinant; 37 °C; Ki(Rosmarinate) 6.7e-06 M, concentration(unknown compound) 0.2 mg/ml, concentration(Estradiol-17beta) 2.5e-05 M, concentration(UDPglucuronate) 0.002 M, IC50(Rosmarinate) 9.24e-06 ± 3.86e-06 M, concentration(Rosmarinate) 1e-07 to 0.0002 M, concentration(Mg2+) 0.008 M
Homo sapiens: glucuronosyltransferase (EC 2.4.1.17), UGT1A1 (P22309). Source: Influence of mutations associated with Gilbert and Crigler-Najjar type II syndromes on the glucuronidation kinetics of bilirubin and other UDP-glucuronosyltransferase 1A substrates (PMID 18004206).
  - UDPglucuronate + Estradiol-17beta => UDP + Estradiol-17beta 3-glucuronide; rate law Hill Cooperativity; recombinant; pH 7.4, 37 °C; Vmax 1.278e-08 ± 1.333e-10 mol s^-1 g^-1, Hill coefficient(Estradiol-17beta) 1.7 ± 0.1, concentration(Estradiol-17beta) 2.5e-06 to 0.0001 M, S_half(Estradiol-17beta) 1e-05 ± 3e-07 M, Vmax/S_half(Estradiol-17beta) 0.0006333 l g^-1 s^-1, concentration(UDPglucuronate) 0.005 M, concentration(unknown compound) 0.1 mg/ml
  - UDPglucuronate + Estradiol-17beta => Estradiol-17beta 3-glucuronide + UDP
  - Estradiol-17beta + UDPglucuronate => Estradiol-17beta 3-glucuronide + UDP
Homo sapiens: glucuronosyltransferase (EC 2.4.1.17), UGT1A10 (Q9HAW8). Source: Functional characterization of wild-type and variant (T202I and M59I) human UDP-glucuronosyltransferase 1A10 (PMID 12695339).
  - Estradiol-17beta + UDPglucuronate => UDP + Estradiol-17beta 3-glucuronide; tissue stomach; rate law Michaelis-Menten; recombinant; pH 7.1, 37 °C; Km(Estradiol-17beta) 2.34e-06 ± 1.3e-07 M, Vmax 2.833e-08 ± 1.833e-09 mol s^-1 g^-1, Vmax/Km(Estradiol-17beta) 0.01208 ± 0.001017 l g^-1 s^-1, concentration(UDPglucuronate) 0.005 M, concentration(unknown compound) 0.12 mg/ml, concentration(Estradiol-17beta) 6.3e-07 to 5e-05 M
  - Estradiol-17beta + UDPglucuronate => UDP + Estradiol-17beta 3-glucuronide; tissue stomach
  - Estradiol-17beta + UDPglucuronate => Estradiol-17beta 3-glucuronide + UDP; tissue stomach
Macaca mulatta: glucuronosyltransferase (EC 2.4.1.17), Q95KM4. Source: Isolation and characterization of a UDP-glucuronosyltransferase (UGT1A01) cloned from female rhesus monkey (PMID 12051676).
  - UDPglucuronate + Estradiol-17beta => Estradiol-17beta 3-glucuronide + UDP; tissue liver; rate law Michaelis-Menten; recombinant; pH 7.1, 37 °C; Km(Estradiol-17beta) 3.5e-05 ± 8e-06 M, Vmax 5.05e-09 ± 4.5e-10 mol s^-1 g^-1, concentration(UDPglucuronate) 0.002 M, concentration(unknown compound) 0.025 to 0.25 mg/ml, Vmax/Km(Estradiol-17beta) 0.0001443 l g^-1 s^-1